MNXR132005: reaction in the MetaNetX namespace

Reaction: XIAP + Apaf-1-Caspase-9 complex = Apaf-1-Caspase-9-XIAP complex
Not balanced or not checked.

The same reaction in each source database:
- SABIO-RK 13390: Apaf-1-Caspase-9 complex + XIAP = Apaf-1-Caspase-9-XIAP complex
